N(6)-dimethylallyladenosine(37) in tRNA + (sulfur carrier)-SH + AH2 + S-adenosyl-L-methionine = 2-thio-N(6)-dimethylallyladenosine(37) in tRNA + (sulfur carrier)-H + 5'-deoxyadenosine + L-methionine + A + H(+)
Rhea reaction RHEA:36339

Left side:
- N(6)-dimethylallyladenosine(37) in tRNA: GENERIC:10375; reactive part N(6)-(3-methylbut-2-en-1-yl)-adenosine 5'-phosphate residue (CHEBI:74415, position 37)
- (sulfur carrier)-SH: GENERIC:14737; reactive part thiol group (CHEBI:29917)
- AH2 [hydrogen donor]: CHEBI:17499; formula H2R, charge 0; SMILES [H]*[H]
- S-adenosyl-L-methionine [S-adenosyl-L-methionine zwitterion]: CHEBI:59789; formula C15H23N6O5S, charge 1; SMILES C[S+](CC[C@H]([NH3+])C(=O)[O-])C[C@H]1O[C@@H](n2cnc3c(N)ncnc32)[C@H](O)[C@@H]1O
Right side:
- 2-thio-N(6)-dimethylallyladenosine(37) in tRNA: GENERIC:10377; reactive part N(6)-(3-methylbut-2-en-1-yl)-2-thioadenosine 5'-phosphate residue (CHEBI:74416, position 37)
- (sulfur carrier)-H: GENERIC:14739; reactive part H group (CHEBI:64428)
- 5'-deoxyadenosine: CHEBI:17319; formula C10H13N5O3, charge 0; SMILES C[C@H]1O[C@@H](n2cnc3c(N)ncnc32)[C@H](O)[C@@H]1O
- L-methionine [L-methionine zwitterion]: CHEBI:57844; formula C5H11NO2S, charge 0; SMILES CSCC[C@H]([NH3+])C(=O)[O-]
- A [hydrogen acceptor]: CHEBI:13193; formula R, charge 0; SMILES *
- H(+) [hydron]: CHEBI:15378; formula H, charge 1; SMILES [H+]
Reaction SMILES (left to right): *O[C@H]1[C@@H](O)[C@H](N2C=NC3=C2N=CN=C3NCC=C(C)C)O[C@@H]1COP(*)(=O)[O-].*S[H].[H]*[H].C[S+](CC[C@H]([NH3+])C(=O)[O-])C[C@H]1O[C@@H](N2C=NC3=C2N=CN=C3N)[C@H](O)[C@@H]1O>>*O[C@H]1[C@@H](O)[C@H](N2C=NC3=C2N=C(S)N=C3NCC=C(C)C)O[C@@H]1COP(*)(=O)[O-].*[H].C[C@H]1O[C@@H](N2C=NC3=C(N)N=CN=C32)[C@H](O)[C@@H]1O.CSCC[C@H]([NH3+])C(=O)[O-].*.[H+]
Status: approved, chemically balanced.
Cross-references: EcoCyc RXN-14480; MetaCyc RXN-14480; KEGG R10646
Comment: RHEA:36339 part of RHEA:37067

Enzymes curated in Swiss-Prot (4 proteins, 4 organisms):
- Thermotoga maritima (strain ATCC 43589 / DSM 3109 / JCM 10099 / NBRC 100826 / MSB8): miaB, tRNA-2-methylthio-N(6)-dimethylallyladenosine synthase (Q9WZC1; physiological direction left-to-right; experimental; PMID:15339930)
- Bacillus subtilis (strain 168): miaB, tRNA-2-methylthio-N(6)-dimethylallyladenosine synthase (O31778; physiological direction left-to-right; by similarity)
- Escherichia coli (strain K12): miaB, tRNA-2-methylthio-N(6)-dimethylallyladenosine synthase (P0AEI1; physiological direction left-to-right; by similarity)
- Salmonella typhimurium (strain LT2 / SGSC1412 / ATCC 700720): miaB, tRNA-2-methylthio-N(6)-dimethylallyladenosine synthase (Q9RCI2; physiological direction left-to-right; by similarity)

Literature: PMID:15339930, PMID:23991893, PMID:17407324
